stromatoxin protein, Stromatopelma calceata
Oryctolagus cuniculus, Comparative Toxicogenomics Database, MeSH C560803

Effects on cell and tissue processes:
- stromatoxin protein, Stromatopelma calceata results in decreased voltage-gated potassium channel activity, in Muscle, Smooth, Vascular, Cells, Cultured (PMID 39653067)
- zotepine promotes the reaction [stromatoxin protein, Stromatopelma calceata results in decreased voltage-gated potassium channel activity], in Muscle, Smooth, Vascular, Cells, Cultured (PMID 39653067)
